Pathos: metabolic pathway map
Pathos: A web facility that uses metabolic maps to display experimental changes in metabolites identified by mass spectrometry. David P Leader, et al. Rapid Commun Mass Spectrom. 2011 Nov 30;25(22):3422-3426. PMC3509215, F3

Pathos: metabolic pathway map. The map window has been decreased in size for convenience, and the visible portion chosen to illustrate a clustering of identified metabolites, some of which had increased in concentration in the mutant (blue circles). The light-green background for the EC numbers of particular enzymes indicates that they are predicted to be present in the genome of Leishmania major (a parasite closely related to L. mexicana).
